# ATP-binding cassette, subfamily C (CFTR/MRP), member 5
KEGG ortholog K05668
Symbol: ABCC5

[Pathways]
  Antifolate resistance (map01523)
  ABC transporters (map02010)
  Folate transport and metabolism (map04981)

[Functional classification]
  KEGG Orthology (KO) > Brite Hierarchies > Protein families: signaling and cellular processes > Transporters
  Transporters > ABC transporters, eukaryotic type > ABCC (CFTR/MRP) subfamily > ABCC1, 2, 3, 4, 5, 6, 10, 11, 12, 13 subgroups

[Genes in model organisms]
  Homo sapiens (human): ABCC5
  Mus musculus (house mouse): Abcc5
  Caenorhabditis elegans (nematode): mrp-5
  Rattus norvegicus (rat): Abcc5
  Danio rerio (zebrafish): abcc5, wu:fb13g09

[Cross-references]
  TC: 3.A.1.208.15

[References]
  Belinsky MG et al. Characterization of MOAT-C and MOAT-D, new members of the MRP/cMOAT subfamily of transporter proteins. J Natl Cancer Inst 90:1735-41 (1998) PMID:9827529
